dTDP-4-dehydro-3-methyl-beta-L-rhamnose (cpd46372) in ModelSEED biochemistry

formula C17H24N2O15P2, charge -2, mass 558.328; SMILES Cc1cn([C@H]2C[C@H](O)[C@@H](COP(=O)([O-])OP(=O)([O-])O[C@H]3O[C@@H](C)C(=O)[C@@](C)(O)[C@H]3O)O2)c(=O)[nH]c1=O; InChIKey JBZDTBSSVQZIEZ-UQUUUHPMSA-L

Synonyms: dTDP-4-dehydro-3-methyl-6-deoxy-beta-L-mannose; dTDP-4-keto-3-methyl-beta-L-rhamnose

MetaCyc CPD-25722

Formed in:
- S-Adenosyl-L-methionine + dTDP-4-oxo-L-rhamnose <=> S-Adenosyl-homocysteine + H+ + dTDP-4-dehydro-3-methyl-beta-L-rhamnose (rxn59118)
- 2-Oxoglutarate + dTDP-4-amino-4-deoxy-3-methyl-beta-L-rhamnose <=> L-Glutamate + dTDP-4-dehydro-3-methyl-beta-L-rhamnose (rxn60005)